Pathway: L-isoleucine biosynthesis
Organism: Shigella dysenteriae serotype 1 (strain Sd197)

Class: Amino-acid biosynthesis

Sub-pathway: L-isoleucine from 2-oxobutanoate
Step 2 of 4: Ketol-acid reductoisomerase (NADP(+)), gene ilvC (SDY_3974), UniProt Q329V3, EC 1.1.1.86
  (2R)-2,3-dihydroxy-3-methylbutanoate + NADP(+) = (2S)-2-acetolactate + NADPH + H(+) [RHEA:22068]
  (2R,3R)-2,3-dihydroxy-3-methylpentanoate + NADP(+) = (S)-2-ethyl-2-hydroxy-3-oxobutanoate + NADPH + H(+) [RHEA:13493]
  Cofactors: Mg(2+)
  Function: Involved in the biosynthesis of branched-chain amino acids (BCAA). Catalyzes an alkyl-migration followed by a ketol-acid reduction of (S)-2-acetolactate (S2AL) to yield (R)-2,3-dihydroxy-isovalerate. In the isomerase reaction, S2AL is rearranged via a Mg-dependent methyl migration to produce 3-hydroxy-3-methyl-2-ketobutyrate (HMKB). In the reductase reaction, this 2-ketoacid undergoes a metal-dependent reduction by NADPH to yield (R)-2,3-dihydroxy-isovalerate.
  Evidence for the pathway: by sequence model
Step 3 of 4: Dihydroxy-acid dehydratase, gene ilvD (SDY_3977), UniProt Q329V0, EC 4.2.1.9
  (2R)-2,3-dihydroxy-3-methylbutanoate => 3-methyl-2-oxobutanoate + H2O [RHEA:24809]
  (2R,3R)-2,3-dihydroxy-3-methylpentanoate => (S)-3-methyl-2-oxopentanoate + H2O [RHEA:27694]
  Cofactors: [2Fe-2S] cluster, Mg(2+)
  Evidence for the pathway: by sequence model
